MNXR105747: Y+LAT2 Utilized transport

Reaction: L-proline (MNXM114) [side 1] + Na(+) (MNXM27) [side 1] + L-serine (MNXM737787) [side 2] = L-proline (MNXM114) [side 2] + Na(+) (MNXM27) [side 2] + L-serine (MNXM737787) [side 1]
Mass and charge balanced. Transport between compartments.
Compounds:
- L-proline (MNXM114; chebi:60039), C5H9NO2, charge 0, SMILES O=C([O-])[C@@H]1CCC[NH2+]1
- Na(+) (MNXM27; chebi:29101), Na, charge 1, SMILES [Na+]
- L-serine (MNXM737787; chebi:33384), C3H7NO3, charge 0, SMILES [NH3+][C@@H](CO)C(=O)[O-]

The same reaction in each source database:
- BiGG r1825 (Y+LAT2 Utilized transport): Sodium [cytosol] + L-Proline [cytosol] + L-Serine [extracellular] = L-Serine [cytosol] + Sodium [extracellular] + L-Proline [extracellular]
- VMH r1825: Sodium [extracellular] + L-serine [cytosol] + L-proline [extracellular] => Sodium [cytosol] + L-serine [extracellular] + L-proline [cytosol]
